A drug

Properties:
  Formula: C6388H9918N1718O1998S44
  Exact mass: 144073.5004
  Mol weight: 144162.36
  Type: Peptide Monoclonal antibody
  Sequence: (Heavy chain) EVQLVESGGG LVQPGRSLRL SCAASRFTFD DYAMHWVRQA PGKGLEWVSG ISWNSGRIGY ADSVKGRFTI SRDNAENSLF LQMNGLRAED TALYYCAKGR DSFDIWGQGT MVTVSSASTK GPSVFPLAPS SKSTSGGTAA LGCLVKDYFP EPVTVSWNSG ALTSGVHTFP AVLQSSGLYS LSSVVTVPSS SLGTQTYICN VNHKPSNTKV DKKVEPKSCD KTHTCPPCPA PELLGGPSVF LFPPKPKDTL MISRTPEVTC VVVDVSHEDP EVKFNWYVDG VEVHNAKTKP REEQYNSTYR VVSVLTVLHQ DWLNGKEYKC KVSNKALPAP IEKTISKAKG QPREPQVTYL PPSRDELTKN QVSLTCLVKG FYPSDIAVEW ESNGQPENNY KTTPPVLDSD GSFFLYSKLT VDKSRWQQGN VFSCSVMHEA LHNHYTQKSL SLSPGK (Light chain) DIQMTQSPSS VSASVGDRVT ITCRASQGIS SWLAWYQQKP GKAPKLLIYG ASSLESGVPS RFSGSGSGTD FTLTISSLQP EDFASYYCQQ ANSFPYTFGQ GTKLEIKRTV AAPSVFIFPP SDEQLKSGTA SVVCLLNNFY PREAKVQWKV DNALQSGNSQ ESVTEQDSKD STYSLSSTLT LSKADYEKHK VYACEVTHQG LSSPVTKSFN RGEC (Disulfide bridge: H22-H96, H143-H199, H219-L214, H225-H'225, H228-H'228, H260-H320, H366-H424, H'22-H'96, H'143-H'199, H'219-L'214, H'260-H'320, H'366-H'424, L23-L88, L134-L194, L'23-L'88, L'134-L'194)

Efficacy:
  Anti-inflammatory, Antirheumatic, Anti-IL-6 receptor antibody

Diseases:
  Rheumatoid arthritis

Targets:
  IL6R (CD126)

Pathways of the targets:
  Cytokine-cytokine receptor interaction (hsa04060)
  JAK-STAT signaling pathway (hsa04630)

Class:
  Immunological agent
  DG02019  Interleukin inhibitor
  Anti-inflammatory
  DG01985  Disease modifying anti-rheumatic drug (DMARD)

Name of this drug: Sarilumab (USAN)
KEGG drug D10161
Also called: Sarilumab (genetical receombination) (JAN); Kevzara (TN)

Classification:
  Anatomical Therapeutic Chemical (ATC) classification > L ANTINEOPLASTIC AND IMMUNOMODULATING AGENTS > L04 IMMUNOSUPPRESSANTS > L04A IMMUNOSUPPRESSANTS > L04AC Interleukin inhibitors > L04AC14 Sarilumab
  USP drug classification > Immunological Agents > Immunological Agents, Other > Interleukin Blockers > Sarilumab
  Therapeutic category of drugs in Japan > 3  Agents affecting metabolism > 39  Other agents affecting metabolism > 399  Miscellaneous > 3999  Others
  Drug groups > Immunological agent > DG02019  Interleukin inhibitor
  Drug groups > Anti-inflammatory > DG01985  Disease modifying anti-rheumatic drug (DMARD)
  Drug classes > Immunological agent > DG02019  Interleukin inhibitor
  Drug classes > Antirheumatic agent > DG01985  Disease modifying anti-rheumatic drug (DMARD)
  Target-based classification of drugs > Signaling molecules and receptors > Cytokine receptors > Interleukin receptors > IL6R (CD126)
  New drug approvals in the USA [br08319.html] > New molecular entities and new therapeutic biological products
  New drug approvals in Europe [br08329.html] > European public assessment reports (EPAR) authorised medicine
  New drug approvals in Japan [br08318.html] > Drugs with new active ingredients
  New drug approvals in the USA, Europe and Japan [br08328.html] > Approval dates by FDA, EMA and PMDA

Comment:
  Therapeutic category: 3999
  ATC code: L04AC14
  Product: D10161<JP/US>

Cross-references:
  CAS: 1189541-98-7
  PubChem: 135626879
